Protein: PRKAR1A (protein kinase cAMP-dependent type I regulatory subunit alpha)
Species: Homo sapiens
Database: PhosphoSitePlus regulatory sites
Protein type: Protein kinase, regulatory subunit
UniProt: P10644

Modified sites with a known effect (3):
- S77 phosphorylation: KAGTRTDsREDEISP | function: molecular association, regulation; enzymatic activity, inhibited | protein binding: PKACA (induced) | PMID 23942052; 35977512
- S83 phosphorylation: DSREDEIsPPPPNPV | function: molecular association, regulation; enzymatic activity, inhibited | process: cell cycle regulation; carcinogenesis, induced | protein binding: PKACA (induced); RFC2 (disrupted); MYO10 (induced) | PMID 16582606; 23942052; 25605337; 35977512; 36114575
- S101 phosphorylation: RRRRGAIsAEVYTEE | function: enzymatic activity, induced | note: PKACA enzymatic activity | PMID 29378851
